MNXR156321: 2 hydroxy 3 methyl butanoate exchange

Reaction: 2 hydroxy 3 methyl butanoate (MNXM1091697) [side 1] = 2 hydroxy 3 methyl butanoate (MNXM1091697) [side 2]
Mass and charge balanced. Transport between compartments.

The same reaction in each source database:
- BiGG EX_2h3mb_e (2 hydroxy 3 methyl butanoate exchange): 2 hydroxy 3 methyl butanoate [model boundary] = 2 hydroxy 3 methyl butanoate [extracellular]
